MNXR182141: NarA

Reaction: nitrite + phylloquinone + H2O = phylloquinol + nitrate
Mass and charge balanced.
Compounds:
- nitrite (MNXM107; chebi:16301), NO2, charge -1, SMILES O=N[O-]
- phylloquinone (MNXM1364296; chebi:18067), C31H46O2, charge 0, SMILES CC1=C(C/C=C(\C)CCC[C@H](C)CCC[C@H](C)CCCC(C)C)C(=O)C2=C(C=CC=C2)C1=O
- H2O (WATER; mnx:WATER), H2O, charge 0, SMILES [H]O[H]
- phylloquinol (MNXM1364297; chebi:28433), C31H48O2, charge 0, SMILES CC1=C(C/C=C(\C)CCC[C@H](C)CCC[C@H](C)CCCC(C)C)C(O)=C2C=CC=CC2=C1O
- nitrate (MNXM732398; chebi:17632), NO3, charge -1, SMILES O=[N+]([O-])[O-]
EC numbers: 1.7.5.1 (nitrate reductase (quinone))

The same reaction in each source database:
- ModelSEED rxn37044 (NarA; NarGHI; NarZ; RXN-11236.c.metaexp.2-METHYL-3-PHYTYL-14-NAPHTHOQUINONE_CPD-12831; dissimilatory nitrate reductase; nitrate reductase (quinone); nitrate reductase A; nitrate reductase Z; nitrite:quinone oxidoreductase; quinol-nitrate oxidoreductase; quinol/nitrate oxidoreductase; quinol:nitrate oxidoreductase): H+ + Nitrate + Phytonadiol = H2O + Nitrite + Vitamin K1
